Compound: Itaconate
KEGG compound C00490
Also called: Itaconic acid; Methylenesuccinic acid

Properties
Formula: C5H6O4
Exact mass: 130.0266
Mol weight: 130.10

Reactions
cis-Aconitate <=> Itaconate + CO2 (R02243, EC 4.1.1.6)
ATP + Itaconate + CoA <=> ADP + Orthophosphate + Itaconyl-CoA (R02404, EC 6.2.1.5)
GTP + Itaconate + CoA <=> GDP + Orthophosphate + Itaconyl-CoA (R02405, EC 6.2.1.4)
ITP + Itaconate + CoA <=> IDP + Orthophosphate + Itaconyl-CoA (R02406, EC 6.2.1.4)
Succinyl-CoA + Itaconate <=> Succinate + Itaconyl-CoA (R02407, EC 2.8.3.-)
Acetyl-CoA + Itaconate <=> Acetate + Itaconyl-CoA (R10600, EC 2.8.3.-)
trans-Aconitate <=> Itaconate + CO2 (R11749, EC 4.1.1.113)
Itaconate <=> 2-Hydroxyparaconate (R11750)

Pathways
C5-Branched dibasic acid metabolism (map00660)
Metabolic pathways (map01100)

Classification
Lipids > FA  Fatty acyls > FA01 Fatty Acids and Conjugates > FA0117 Dicarboxylic acids

Cross-references
CAS: 97-65-4
PubChem: 3773
LIPIDMAPS: LMFA01170063
KNApSAcK: C00033964
PDB-CCD: ITN[PDBj]
NIKKAJI: J38.149G
